GUCY2D (Homo sapiens): relations recorded in HumanCyc
The pairs below are inferred automatically from reactions and complexes. Any citations are for those, not for the pair itself.

GUCY2D catalyses a step that follows the step catalysed by NME1 [PMID 1352257, 7601467, 7761400, 7777544, 7954658, 8838319 and 9 more]; NME2 [PMID 1352257, 7601467, 7761400, 7777544, 7954658, 8838319 and 9 more]; NME2P1; NME3 [PMID 1352257, 7601467, 7761400, 7777544, 7954658, 8838319 and 8 more]; NME4 [PMID 9098850]; NME5; NME6 [PMID 1352257, 7601467, 7761400, 7777544, 7954658, 8838319 and 8 more]; NME7.
GUCY2D catalyses a step that precedes the step catalysed by PDE10A [PMID 1352257, 1356371, 7601467, 7761400, 7777544, 7954658 and 31 more]; PDE11A [PMID 1352257, 1356371, 7601467, 7761400, 7777544, 7954658 and 31 more]; PDE6A [PMID 1352257, 1356371, 1720239, 1722240, 2155175, 2161380 and 43 more]; PDE6C [PMID 1352257, 7601467, 7761400, 7777544, 7954658, 8786098 and 24 more]; PDE9A [PMID 1356371, 7777544, 7983048, 8557689, 9119368, 10037746 and 2 more].
GUCY2D controls consumption of GTP(4-) [PMID 1352257, 1356371, 7601467, 7761400, 7777544, 7954658 and 13 more].
GUCY2D controls production of 3',5'-cyclic GMP(1-) [PMID 1352257, 7601467, 7761400, 7777544, 7954658, 8838319 and 8 more].